Drug: Bacitracin methylenedisalicylate (USP)
KEGG drug D03047

Efficacy
* Antibacterial, Food additive (veterinary), Cell membrane function inhibitor

Targets
* undecaprenyl-diphosphate phosphatase

Pathways of the targets
* Peptidoglycan biosynthesis (ko00550)

Interactions
* Drug interaction

Class
* Antibacterial
* DG01579  Polypeptide antibiotic

Classification
* Anatomical Therapeutic Chemical (ATC) classification > D DERMATOLOGICALS > D06 ANTIBIOTICS AND CHEMOTHERAPEUTICS FOR DERMATOLOGICAL USE > D06A ANTIBIOTICS FOR TOPICAL USE > D06AX Other antibiotics for topical use > D06AX05 Bacitracin
* Anatomical Therapeutic Chemical (ATC) classification > J ANTIINFECTIVES FOR SYSTEMIC USE > J01 ANTIBACTERIALS FOR SYSTEMIC USE > J01X OTHER ANTIBACTERIALS > J01XX Other antibacterials > J01XX10 Bacitracin
* Anatomical Therapeutic Chemical (ATC) classification > R RESPIRATORY SYSTEM > R02 THROAT PREPARATIONS > R02A THROAT PREPARATIONS > R02AB Antibiotics > R02AB04 Bacitracin
* Anatomical Therapeutic Chemical (ATC) classification > S SENSORY ORGANS > S01 OPHTHALMOLOGICALS > S01A ANTIINFECTIVES > S01AA Antibiotics > S01AA32 Bacitracin
* Drug groups > Antibacterial > DG01579  Polypeptide antibiotic > DG00400  Bacitracin
* Antimicrobials > Antibacterials > Cell membrane function inhibitor > Polypeptide

Comment
* Polypeptide
* ATC code: D06AX05 J01XX10 R02AB04 S01AA32
* Chemical structure group: DG00400
* Product (DG00400): D00128<US>

Cross-references
* CAS: 55852-84-1
* PubChem: 17397202
* » Japanese version   » Back
